Enzyme: sulfur carrier protein ThiS adenylyltransferase
EC 2.7.7.73
Class: Transferases > Transferring phosphorus-containing groups > Nucleotidyltransferases
Systematic name: ATP:[ThiS] adenylyltransferase
Also called: thiF (gene name)

## Reaction
* ATP + [ThiS] = diphosphate + adenylyl-[ThiS]

## Reactions in KEGG
* Sulfur-carrier protein + ATP <=> Adenylyl-[sulfur-carrier protein] + Diphosphate (R07459)

## Substrates
* ATP; [ThiS]

## Products
* diphosphate; adenylyl-[ThiS]

## Pathways
* Thiamine metabolism (map00730)
* Metabolic pathways (map01100)

## Comment
* Binds Zn2+. The enzyme catalyses the adenylation of ThiS, a sulfur carrier protein involved in the biosynthesis of thiamine. The enzyme shows significant structural similarity to ubiquitin-activating enzyme [3,4]. In Escherichia coli, but not in Bacillus subtilis, the enzyme forms a cross link from Cys-184 to the ThiS carboxy terminus (the position that is also thiolated) via an acyldisulfide [2].

## Orthologs
* sulfur carrier protein ThiS adenylyltransferase (thiF, K03148): E. coli thiF

## History
* EC 2.7.7.73 created 2011

## References
* Taylor SV et al. Thiamin biosynthesis in Escherichia coli. Identification of ThiS thiocarboxylate as the immediate sulfur donor in the thiazole formation. J Biol Chem 273:16555-60 (1998) PMID:9632726
* Xi J et al. Biosynthesis of the thiazole moiety of thiamin in Escherichia coli: identification of an acyldisulfide-linked protein--protein conjugate that is functionally analogous to the ubiquitin/E1 complex. Proc Natl Acad Sci U S A 98:8513-8 (2001) PMID:11438688
* Duda DM et al. Structural analysis of Escherichia coli ThiF. J Mol Biol 349:774-86 (2005) PMID:15896804
* Lehmann C et al. Structure of the Escherichia coli ThiS-ThiF complex, a key component of the sulfur transfer system in thiamin biosynthesis. Biochemistry 45:11-9 (2006) PMID:16388576
